Reaction: 4 oxidized [2Fe-2S]-[ferredoxin] + albaflavenone + 3 H2O = 4 reduced [2Fe-2S]-[ferredoxin] + (+)-epi-isozizaene + 2 O2
Not balanced or not checked.

The same reaction in each source database:
- Rhea: (+)-epi-isozizaene + 4 reduced [2Fe-2S]-[ferredoxin] + 2 O2 + 4 H(+) = albaflavenone + 4 oxidized [2Fe-2S]-[ferredoxin] + 3 H2O

Names: epi-isozizaene 5-monooxygenase
EC numbers: 1.14.15.39 (epi-isozizaene 5-monooxygenase)
Source identifiers: Rhea 32439
MetaNetX MNXR198652
